Automatic matches of the figure's words to Homo sapiens gene names (unchecked): IFNA1, IFNA2, IFNA4, IFNA5, IFNA7, IFNA8, IFNA17, IFNB1, IFNA6, IFNA10, IFNA13, IFNA14, IFNA16, IFNA21, IFNW1, IFNK

Caption: Interferon pathway is an innate immune response activated by virusinfected cells. Recognition of virus-derived factors or replication intermediates (nucleic acids) can actívate host signaling cascade that can induce production of interferons. These secreted molecules act in paracrine (and autocrine) manner to actívate neighboring cells to induce antiviral state.
Paper: Viral MicroRNAs: Interfering the Interferon Signaling. Imran Ahmad, et al. Curr Pharm Des. ;26(4):446-454. PMC7476571, F2
Pathway figure: Activation of interferon pathway can potently restrict and clear virus
